brassinolide biosynthesis I (part 2 of 2)

Organisms with evidence: Zea mays, Arabidopsis thaliana
Source: PlantCyc 17.0

Reactions in order (part 2 of 2):
14. 3-dehydro-6-deoxoteasterone + dioxygen + a reduced [NADPH-hemoprotein reductase] => 3-dehydro-6-hydroxyteasterone + H2O + an oxidized [NADPH-hemoprotein reductase] (EC 1.14.14; RXN-11535)
   enzyme: 3-dehydro-6-oxoteasterone 6-oxidase [Arabidopsis thaliana], encoded by CYP85A2 (AT3G30180); evidence: PMID 12529536, 18685225. Note: CYP85A2 is a multi-functional enzyme. First it was found to be a brassinosteroid C-6 oxidase. Using a yeast transformation system, CYP85A2 was found to catalyze multiple steps in brassinosteroid biosynthesis, specifically C-6 oxidation of 6-deoxoteasterone to teasterone, 3-dehydro-6-deoxoteasterone to 3-dehydroteasterone, 6-deoxotyphasterol to typhasterol, and 6-deoxocastasterone to castasterone. CYP85A2 is a stronger C-6 oxidase than its homolog CYP85A1. In addition to be a brassinosteroid C-6 oxidase, CYP85A2 was shown to be a brassinolide synthase catalyzing the last lactonization step in brassinosteroid biosynthesis [PMID 16024588, 15710611]. In a most recent publication, CYP85A2 was found to be able to convert teasterone and typhasterol to 7-ox-teasterone and 7-ox-typhasterol respectively. It indicated that CYP85A2 also catalyzes lactonization reactions of teasterone and typhasterol. Both 7-ox-teasterone and 7-ox-typhasterol were detected in Arabidopsis and were found more active than teasterone and typhasterol on stimulating hypocotyl elongation.
   enzyme: 3-dehydro-6-deoxoteasterone 6-oxidase [Arabidopsis thaliana], encoded by CYP85A1 (AT5G38970); evidence: PMID 11402205. Note: The biosynthesis of brassinosteroids is branched two parallel pathways, the early and late C-6 oxidation pathways according to the C-6 oxidation status of the compounds. In Arabidopsis, the C-6 oxidation of many brassinosteroids (but not all) is catalyzed by a steroid-6-oxidase encoded by the AtBR6Ox gene. This protein has characteristics of cytochrome P450 (consensus heme-binding sequence, N-terminal hydrophobic anchor-domain to the endoplasmic reticulum) and is designated CYP85A1. This steroid -6-oxidase has a broad substrate specificity and, when expressed in yeast, can catalyze the conversion of 6-deoxoteasterone to teasterone, 3-dehydro-6-deoxoteasterone to 3-dehydroteasterone, 6-deoxothyphasterol to typhasterol and 6-deoxocastasterone to castasterone. At the time of this review the enzyme has not been purified.
   follows step 7
15. 3-dehydro-6-hydroxyteasterone + a reduced [NADPH-hemoprotein reductase] + dioxygen => 3-dehydroteasterone + an oxidized [NADPH-hemoprotein reductase] + H2O (EC 1.14.19; RXN-16173)
   enzyme: 3-dehydro-6-hydroxyteasterone 6-dehydrogenase [Arabidopsis thaliana], encoded by CYP85A2 (AT3G30180); evidence: PMID 12529536, 18685225. Note: CYP85A2 is a multi-functional enzyme. First it was found to be a brassinosteroid C-6 oxidase. Using a yeast transformation system, CYP85A2 was found to catalyze multiple steps in brassinosteroid biosynthesis, specifically C-6 oxidation of 6-deoxoteasterone to teasterone, 3-dehydro-6-deoxoteasterone to 3-dehydroteasterone, 6-deoxotyphasterol to typhasterol, and 6-deoxocastasterone to castasterone. CYP85A2 is a stronger C-6 oxidase than its homolog CYP85A1. In addition to be a brassinosteroid C-6 oxidase, CYP85A2 was shown to be a brassinolide synthase catalyzing the last lactonization step in brassinosteroid biosynthesis [PMID 16024588, 15710611]. In a most recent publication, CYP85A2 was found to be able to convert teasterone and typhasterol to 7-ox-teasterone and 7-ox-typhasterol respectively. It indicated that CYP85A2 also catalyzes lactonization reactions of teasterone and typhasterol. Both 7-ox-teasterone and 7-ox-typhasterol were detected in Arabidopsis and were found more active than teasterone and typhasterol on stimulating hypocotyl elongation.
   enzyme: 3-dehydro-6-hydroxyteasterone 6-dehydrogenase [Arabidopsis thaliana], encoded by CYP85A1 (AT5G38970); evidence: PMID 11402205. Note: The biosynthesis of brassinosteroids is branched two parallel pathways, the early and late C-6 oxidation pathways according to the C-6 oxidation status of the compounds. In Arabidopsis, the C-6 oxidation of many brassinosteroids (but not all) is catalyzed by a steroid-6-oxidase encoded by the AtBR6Ox gene. This protein has characteristics of cytochrome P450 (consensus heme-binding sequence, N-terminal hydrophobic anchor-domain to the endoplasmic reticulum) and is designated CYP85A1. This steroid -6-oxidase has a broad substrate specificity and, when expressed in yeast, can catalyze the conversion of 6-deoxoteasterone to teasterone, 3-dehydro-6-deoxoteasterone to 3-dehydroteasterone, 6-deoxothyphasterol to typhasterol and 6-deoxocastasterone to castasterone. At the time of this review the enzyme has not been purified.
16. 6-deoxoteasterone + dioxygen + a reduced [NADPH-hemoprotein reductase] => 6-hydroxyteasterone + H2O + an oxidized [NADPH-hemoprotein reductase] (EC 1.14.14; RXN-11536)
   enzyme: 6-deoxoteasterone 6-oxidase [Arabidopsis thaliana], encoded by CYP85A2 (AT3G30180); evidence: PMID 12529536, 18685225. Note: CYP85A2 is a multi-functional enzyme. First it was found to be a brassinosteroid C-6 oxidase. Using a yeast transformation system, CYP85A2 was found to catalyze multiple steps in brassinosteroid biosynthesis, specifically C-6 oxidation of 6-deoxoteasterone to teasterone, 3-dehydro-6-deoxoteasterone to 3-dehydroteasterone, 6-deoxotyphasterol to typhasterol, and 6-deoxocastasterone to castasterone. CYP85A2 is a stronger C-6 oxidase than its homolog CYP85A1. In addition to be a brassinosteroid C-6 oxidase, CYP85A2 was shown to be a brassinolide synthase catalyzing the last lactonization step in brassinosteroid biosynthesis [PMID 16024588, 15710611]. In a most recent publication, CYP85A2 was found to be able to convert teasterone and typhasterol to 7-ox-teasterone and 7-ox-typhasterol respectively. It indicated that CYP85A2 also catalyzes lactonization reactions of teasterone and typhasterol. Both 7-ox-teasterone and 7-ox-typhasterol were detected in Arabidopsis and were found more active than teasterone and typhasterol on stimulating hypocotyl elongation.
   enzyme: 6-deoxoteasterone 6-oxidase [Arabidopsis thaliana], encoded by CYP85A1 (AT5G38970); evidence: PMID 11402205. Note: The biosynthesis of brassinosteroids is branched two parallel pathways, the early and late C-6 oxidation pathways according to the C-6 oxidation status of the compounds. In Arabidopsis, the C-6 oxidation of many brassinosteroids (but not all) is catalyzed by a steroid-6-oxidase encoded by the AtBR6Ox gene. This protein has characteristics of cytochrome P450 (consensus heme-binding sequence, N-terminal hydrophobic anchor-domain to the endoplasmic reticulum) and is designated CYP85A1. This steroid -6-oxidase has a broad substrate specificity and, when expressed in yeast, can catalyze the conversion of 6-deoxoteasterone to teasterone, 3-dehydro-6-deoxoteasterone to 3-dehydroteasterone, 6-deoxothyphasterol to typhasterol and 6-deoxocastasterone to castasterone. At the time of this review the enzyme has not been purified.
   follows step 6
17. 6-hydroxyteasterone + a reduced [NADPH-hemoprotein reductase] + dioxygen => teasterone + an oxidized [NADPH-hemoprotein reductase] + H2O (EC 1.14.19; RXN-16172)
   enzyme: 6-hydroxyteasterone 6-dehydrogenase [Arabidopsis thaliana], encoded by CYP85A2 (AT3G30180); evidence: PMID 12529536, 18685225. Note: CYP85A2 is a multi-functional enzyme. First it was found to be a brassinosteroid C-6 oxidase. Using a yeast transformation system, CYP85A2 was found to catalyze multiple steps in brassinosteroid biosynthesis, specifically C-6 oxidation of 6-deoxoteasterone to teasterone, 3-dehydro-6-deoxoteasterone to 3-dehydroteasterone, 6-deoxotyphasterol to typhasterol, and 6-deoxocastasterone to castasterone. CYP85A2 is a stronger C-6 oxidase than its homolog CYP85A1. In addition to be a brassinosteroid C-6 oxidase, CYP85A2 was shown to be a brassinolide synthase catalyzing the last lactonization step in brassinosteroid biosynthesis [PMID 16024588, 15710611]. In a most recent publication, CYP85A2 was found to be able to convert teasterone and typhasterol to 7-ox-teasterone and 7-ox-typhasterol respectively. It indicated that CYP85A2 also catalyzes lactonization reactions of teasterone and typhasterol. Both 7-ox-teasterone and 7-ox-typhasterol were detected in Arabidopsis and were found more active than teasterone and typhasterol on stimulating hypocotyl elongation.
   enzyme: 6-hydroxyteasterone 6-dehydrogenase [Arabidopsis thaliana], encoded by CYP85A1 (AT5G38970); evidence: PMID 11402205. Note: The biosynthesis of brassinosteroids is branched two parallel pathways, the early and late C-6 oxidation pathways according to the C-6 oxidation status of the compounds. In Arabidopsis, the C-6 oxidation of many brassinosteroids (but not all) is catalyzed by a steroid-6-oxidase encoded by the AtBR6Ox gene. This protein has characteristics of cytochrome P450 (consensus heme-binding sequence, N-terminal hydrophobic anchor-domain to the endoplasmic reticulum) and is designated CYP85A1. This steroid -6-oxidase has a broad substrate specificity and, when expressed in yeast, can catalyze the conversion of 6-deoxoteasterone to teasterone, 3-dehydro-6-deoxoteasterone to 3-dehydroteasterone, 6-deoxothyphasterol to typhasterol and 6-deoxocastasterone to castasterone. At the time of this review the enzyme has not been purified.
18. campestanol + dioxygen + a reduced two electron carrier => (6α)-hydroxycampestanol + H2O + an oxidized electron carrier (EC 1.14.99; RXN-713)
   no enzyme is linked to this step in the database
   follows step 4
19. (6α)-hydroxycampestanol + an oxidized electron carrier => 6-oxocampestanol + a reduced two electron carrier (RXN-714)
   no enzyme is linked to this step in the database
20. 6-oxocampestanol + dioxygen + a reduced [NADPH-hemoprotein reductase] => cathasterone + H2O + an oxidized [NADPH-hemoprotein reductase] (EC 1.14.14.178; RXN-715)
   enzyme: 6-oxocampestanol 22α-hydroxylase [Arabidopsis thaliana], encoded by CYP90B1 (AT3G50660); evidence: PMID 16460510, 11489171, 11319239, 12350224. Note: In Arabidopsis DWF4 encodes a cytochrome P450 monooxygenases described as a steroid 22α hydroxylase. The phenotype of Arabidopsis dwf4 mutant plants, shown to accumulate 22α-hydroxylated precursors, is rescued by feeding of 22α-hydroxylated brassinosteroids to the mutant plants. Similarly, the ectopic overexpression of the DWF4 cDNA increases the levels of 22α-hydroxylated brassinosteroids. Brassinazole, a triazole-type brassinosteroid biosynthesis inhibitor inducing dwarfism in various plant species, was shown to inhibit hydroxylation of brassinosteroids at position C-22 by binding the DWF4 protein. Key notes on the enzyme: Addition of brassinazole to the E.coli-expressed recombinant DWF4 protein induced a type II absorbance shift of the heme Soret band from 416 to 421 nm, indicating that the triazole group of brassinazole directly coordinates with the heme iron of DWF4. The dissociation constant Kd for brassinazole is 1.05 μM. Similarly, the triazole-type fungicide triadimefon was shown to induce a brassinosteroid-deficient phenotype and to bind the DWF4 protein (Kd=2.5 μM). In both experiments, the recombinant DWF4 proteins was unable to catalyze the conversion of campesterol to its hydroxylated form. The lack of electron-transport system (NADPH-cytochrome P450 reductase, cytochrome b5, NADH- cytochrome b5 reductase) in E.coli was postulated to be the cause of this observation [PMID 12350224, 11319239]. In a recent report, however, the gene was reported to have been expressed in E. coli from which it was partially purified. The recombinant protein was able to catalyze the hydroxylation of a variety of C27, C28 and C29 sterols: cholesterol (C27) was the best substrate, followed by campesterol (C28), while sitosterol (C29) was a poor substrate.
21. cathasterone + dioxygen + a reduced [NADPH-hemoprotein reductase] => teasterone + H2O + an oxidized [NADPH-hemoprotein reductase] (EC 1.14.14.147; RXN-716)
   enzyme: cathasterone 23α-hydroxylase [Arabidopsis thaliana], encoded by CYP90A1 (AT5G05690); evidence: PMID 8612270
22. teasterone + a reduced [NADPH-hemoprotein reductase] + dioxygen => 3-dehydroteasterone + an oxidized [NADPH-hemoprotein reductase] + H2O (EC 1.14.19.79; RXN-717)
   no enzyme is linked to this step in the database
   follows step 17
23. 3-dehydroteasterone + a reduced two electron carrier => typhasterol + an oxidized electron carrier (EC 1.1.99; RXN-718)
   no enzyme is linked to this step in the database
   follows step 15
24. typhasterol + dioxygen + a reduced [NADPH-hemoprotein reductase] => castasterone + H2O + an oxidized [NADPH-hemoprotein reductase] (EC 1.14.14; RXN-719)
   enzyme: typhasterol C-23 hydroxylase [Arabidopsis thaliana], encoded by CYP90D1 (AT3G13730); evidence: PMID 17138693. Note: CYP90C1 and CYP90D1 were found to be brassinosteroid (BR) C-23 hydroxylases involved in BR biosynthesis. They are functional redundant. Double mutants displayed the characteristic BR-deficient dwarf phenotype which was not seen in neither of the single mutants. CYP90C1 and CYP90D1 were expressed in insect cells, respectively. The recombinant proteins in the microsomal fractions were assayed for substrate specificities and enzyme activities. CYP90C1 and 90D1 exhibited similar enzyme kinetics in the in vitro assays. Both enzymes had much higher activities with substrates 3-epi-6-deoxocathasterone, (22S,24R)-22-hydroxy-5alpha-ergostan-3-one, and (22S,24R)-22-hydroxyergost-4-en-3-one. On the other hand, (22S)-22-hydroxycampesterol and 6-deoxocathasterone were poor substrates. Between the two enzymes, CYP90D1 had lower substrate Kms and higher enzyme efficiencies as measured by Kcat/Km.
   enzyme: typhasterol C-23 hydroxylase [Arabidopsis thaliana], encoded by CYP90C1 (AT4G36380); evidence: PMID 17138693, 15703058. Note: Two Arabidopsis mutant lines (null alleles) rot3-1 and rot3-4 could only be rescued by exogenous application of castasterone or brassinolide. Moreover, these lines accumulate two brassinolide intermediates: typhasterol and 6-deoxotyphasterol. It was therefore postulated that the product of this gene is likely to be involved in the conversion of TY to CS and 6-deoxo-TY to 6-deoxo-CS. CYP90C1 and CYP90D1 were later found to be brassinosteroid (BR) C-23 hydroxylases involved in BR biosynthesis. They are functional redundant. Double mutants displayed the characteristic BR-deficient dwarf phenotype which was not seen in neither of the single mutants. CYP90C1 and CYP90D1 were expressed in insect cells, respectively. The recombinant proteins in the microsomal fractions were assayed for substrate specificities and enzyme activities. CYP90C1 and 90D1 exhibited similar enzyme kinetics in the in vitro assays. Both enzymes had much higher activities with substrates 3-epi-6-deoxocathasterone, (22S,24R)-22-hydroxy-5alpha-ergostan-3-one, and (22S,24R)-22-hydroxyergost-4-en-3-one. On the other hand, (22S)-22-hydroxycampesterol and 6-deoxocathasterone were poor substrates. Between the two enzymes, CYP90D1 had lower substrate Kms and higher enzyme efficiencies as measured by Kcat/Km.
   follows step 13
25. castasterone + a reduced [NADPH-hemoprotein reductase] + dioxygen => brassinolide + an oxidized [NADPH-hemoprotein reductase] + H2O (EC 1.14.14.180; RXN-720)
   enzyme: brassinolide synthase [Arabidopsis thaliana], encoded by CYP85A2 (AT3G30180); evidence: PMID 12529536, 18685225. Note: CYP85A2 is a multi-functional enzyme. First it was found to be a brassinosteroid C-6 oxidase. Using a yeast transformation system, CYP85A2 was found to catalyze multiple steps in brassinosteroid biosynthesis, specifically C-6 oxidation of 6-deoxoteasterone to teasterone, 3-dehydro-6-deoxoteasterone to 3-dehydroteasterone, 6-deoxotyphasterol to typhasterol, and 6-deoxocastasterone to castasterone. CYP85A2 is a stronger C-6 oxidase than its homolog CYP85A1. In addition to be a brassinosteroid C-6 oxidase, CYP85A2 was shown to be a brassinolide synthase catalyzing the last lactonization step in brassinosteroid biosynthesis [PMID 16024588, 15710611]. In a most recent publication, CYP85A2 was found to be able to convert teasterone and typhasterol to 7-ox-teasterone and 7-ox-typhasterol respectively. It indicated that CYP85A2 also catalyzes lactonization reactions of teasterone and typhasterol. Both 7-ox-teasterone and 7-ox-typhasterol were detected in Arabidopsis and were found more active than teasterone and typhasterol on stimulating hypocotyl elongation.
   enzyme: brassinolide synthase [Solanum lycopersicum], encoded by CYP85A3; evidence: PMID 15710611. Note: The recombinant Lycopersicon esculentum CYP85A3 gene expressed into yeast was able to catalyze the conversion of 6-deoxocastasterone to both castasterone and brassinolide.
   follows step 11

Genes (10): na1, DET2, CYP90B1, CYP90A1, Zm00001d033180, CYP90D1, CYP90C1, CYP85A2, CYP85A1, CYP85A3
